Organism: Homo sapiens
Source: PhosphoSitePlus regulatory sites

Modified sites with a known effect (1):
- S233 phosphorylation: KNHIPVFsPALTDGS | domain DS | function: enzymatic activity, induced | process: cell growth, induced | PMID 32989218

Protein: DHPS (deoxyhypusine synthase)
Protein type: Cell cycle regulation; EC 2.5.1.46; Transferase
UniProt: P49366
